Relations of Homo sapiens NTPCR in Comparative Toxicogenomics Database, through Pathway Commons
Gene-to-gene relations here were derived automatically, often by joining two papers through a shared chemical. They need not mean that one gene acts on the other.

NTPCR has its state changed by ADIPOQ [PMID 19081562, 27156127]; AKR1C3 [PMID 19010312, 20036328, 27156127]; AQP7 [PMID 11972053, 32406909]; AQP9 [PMID 11972053, 19341753, 32406909]; AS3MT [PMID 28537708, 32406909]; BMP15 [PMID 22366471, 27156127]; BMP2 [PMID 23313114, 27156127]; CGA [PMID 19501113, 20378682, 22451503, 27156127]; CGB3 [PMID 8263139, 18191855, 19368227, 20130263, 22429990, 22461451 and 2 more]; CGB5 [PMID 8263139, 18191855, 19368227, 20130263, 22429990, 22461451 and 2 more]; CGB8 [PMID 8263139, 18191855, 19368227, 20130263, 22429990, 22461451 and 2 more]; COMT [PMID 15288375, 27156127]; CTSL [PMID 23968587, 32406909]; CYP19A1 [PMID 9435150, 16024248, 16030167, 16054388, 16569475, 21259292 and 4 more]; CYP1A1 [PMID 27156127, 31374317]; CYP2C19 [PMID 9714305, 27156127]; ESR1 [PMID 16061840, 27156127]; ESRRA [PMID 20351196, 27156127]; FGF8 [PMID 27156127]; FGF9 [PMID 22798350, 27156127]; FSHB [PMID 8263139, 17028438, 18535249, 19081562, 19501113, 22067323 and 12 more]; GDF9 [PMID 22366471, 27156127]; GSTO1 [PMID 16930657, 32406909]; HSD17B1 [PMID 16054388, 18855374, 27156127]; HSD17B12 [PMID 16166196, 17280614, 17641292, 27156127].
NTPCR has its state changed by HSD17B2 [PMID 16054388, 27156127]; HSD17B4 [PMID 16054388, 27156127]; HSD17B7 [PMID 16054388, 27156127]; IGF1 [PMID 17656051, 19081562, 21239528, 21315524, 22798350, 23152920 and 2 more]; IGF2 [PMID 24055520, 27156127]; LHB [PMID 8263139, 19394185, 23433069, 27156127]; NAMPT [PMID 23315983, 27156127]; OGA; PNP [PMID 12928150, 19248796, 32406909]; PRL [PMID 2943108, 12650681, 27156127]; SLCO1B1 [PMID 16479312, 32406909]; SULT1E1 [PMID 27156127]; TGFB1 [PMID 18635743, 27156127]; TNF [PMID 16030167, 27156127].
NTPCR is affected by 17beta-estradiol [PMID 27156127]; 4,4'-sulfonyldiphenol [PMID 31601247]; Bisphenol B [PMID 34186270]; adefovir pivoxil [PMID 25596134]; aflatoxin B1 [PMID 20106945, 21632981, 27153756]; all-trans-retinoic acid [PMID 33167477]; arsenite(3-) [PMID 32406909]; atrazine [PMID 22378314]; benzo[a]pyrene [PMID 20106945, 21632981]; bisphenol A [PMID 25181051, 31601247, 33670352]; bisphenol F [PMID 34186270]; cadmium dichloride [PMID 24527689, 25596134]; chloroacetaldehyde [PMID 25596134]; cidofovir anhydrous [PMID 25596134]; cisplatin [PMID 25596134, 27392435]; clodronic acid [PMID 25596134]; copper(II) sulfate [PMID 19549813]; cyclosporin A [PMID 25562108, 25596134]; dioxygen [PMID 25596134]; doxorubicin [PMID 29803840]; enzyme inhibitor [PMID 23301498]; ethyl methanesulfonate [PMID 23649840]; formaldehyde [PMID 23649840]; fulvestrant [PMID 31601247]; ifosfamide [PMID 25596134].
NTPCR is affected by methyl methanesulfonate [PMID 23649840]; paracetamol [PMID 21420995, 29067470]; ribonucleotide; temozolomide [PMID 31758290]; urethane [PMID 28818685]; valproic acid [PMID 23179753, 29154799]; zoledronic acid [PMID 25596134].
NTPCR is in a complex with ESR1; G3BP1.